DksA-ppGpp (RNA polymerase-binding transcription factor DksA, dksA, UniProt P0ABS1)

Organism: Escherichia coli K-12
Cofactors: Guanosine 3',5'-bis(diphosphate)

Reactions it takes part in:
Guanosine 3',5'-bis(diphosphate) + dksA => DksA-ppGpp

Regulation:
DksA-ppGpp inhibits (-) Promoter

Function:
Transcription factor that acts by binding directly to the RNA polymerase (RNAP). Required for negative regulation of rRNA expression and positive regulation of several amino acid biosynthesis promoters. Also required for regulation of fis expression. Binding to RNAP disrupts interaction of RNAP with DNA, inhibits formation of initiation complexes, and amplifies effects of ppGpp and the initiating NTP on rRNA transcription. Inhibits transcript elongation, exonucleolytic RNA cleavage and pyrophosphorolysis, and increases intrinsic termination. Also involved, with RecN, in repair of DNA double-strand breaks.